Cellular exposure to Zymolyase leads to activation of both the HOG and CWI pathways
Our Paths Might Cross: the Role of the Fungal Cell Wall Integrity Pathway in Stress Response and Cross Talk with Other Stress Response Pathways . Beth Burgwyn Fuchs, et al. Eukaryot Cell. 2009 Nov;8(11):1616-1625. PMC2772411, F6

Cellular exposure to Zymolyase leads to activation of both the HOG and CWI pathways. The cellular exposure to Zymolyase leads to phosphorylation of Slt2/Mpk1. Activation of the CWI pathway is independent of the known cell stress sensors that function in the CWI pathway but dependent on the HOG pathway. Activation of the HOG pathway in the presence of Zymolyase is Sho1 dependent and Sln1 independent. Expression of Crh1, a downstream target of the CWI pathway, is Hog1 and Slt2/Mpk1 dependent. Broken lines indicate potential signal transduction events.

Candidate Homo sapiens genes, from OCR of the figure and alias matching: CRH, STK24, CDC42, RIMS1
